Tjp2: innate immunity interactions
Curated in InnateDB. Organism: Mus musculus.

Eed physically associates with Tjp2 (physical association). coimmunoprecipitation, stem cell, embryo, PMID 24457600